Drug: Spiramycin adipate
KEGG drug D08527
Also called: Rovamycina (TN); Spiramaicina (TN)

Properties:
Formula: C43H75N2O14R. C6H8O4

Efficacy:
Antibiotic, Protein biosynthesis inhibitor

Targets:
50S ribosomal subunit

Pathways of the targets:
Ribosome (ko03010)

Interactions:
Drug interaction

Class:
Antibacterial
DG01551  Macrolide antibiotic
DG01876  16-Membered ring macrolide antibiotic

Classification:
Anatomical Therapeutic Chemical (ATC) classification > J ANTIINFECTIVES FOR SYSTEMIC USE > J01 ANTIBACTERIALS FOR SYSTEMIC USE > J01F MACROLIDES, LINCOSAMIDES AND STREPTOGRAMINS > J01FA Macrolides > J01FA02 Spiramycin
Drug groups > Antibacterial > DG01551  Macrolide antibiotic > DG01876  16-Membered ring macrolide antibiotic > DG00602  Spiramycin
Antimicrobials > Antibacterials > Protein biosynthesis inhibitor > Macrolide

Comment:
ATC code: J01FA02
Chemical structure group: DG00602
Product (DG00602): D05908<JP> D02420<JP>

Cross-references:
CAS: 68880-55-7
PubChem: 96025212
